A KEGG ortholog group

Pathways
  Biosynthesis of enediyne antibiotics (map01059)
  Metabolic pathways (map01100)
  Biosynthesis of secondary metabolites (map01110)

Modules
  9-membered enediyne core biosynthesis, malonyl-CoA => 3-hydroxyhexadeca-4,6,8,10,12,14-hexaenoyl-ACP => 9-membered enediyne core (M00824)

Functional classification
  KEGG Orthology (KO) > Brite Hierarchies > Protein families: metabolism > Polyketide biosynthesis proteins
  Polyketide biosynthesis proteins > Polyketide tailoring proteins > Others

The ortholog described above: enediyne biosynthesis protein E2
KEGG ortholog K21160
Symbol: sgcE2, ncsE2, kedE2

References
  Liu W et al. Biosynthesis of the enediyne antitumor antibiotic C-1027. Science 297:1170-3 (2002) PMID:12183628 [sgcE2]
  Liu W et al. The neocarzinostatin biosynthetic gene cluster from Streptomyces carzinostaticus ATCC 15944 involving two iterative type I polyketide synthases. Chem Biol 12:293-302 (2005) PMID:15797213 [ncsE2]
  Lohman JR et al. Cloning and sequencing of the kedarcidin biosynthetic gene cluster from Streptoalloteichus sp. ATCC 53650 revealing new insights into biosynthesis of the enediyne family of antitumor antibiotics. Mol Biosyst 9:478-91 (2013) PMID:23360970 [kedE2]
